Mycinamicin VI (cpd11323) in ModelSEED biochemistry

formula C35H58NO11, charge 1, mass 668.0; SMILES CC[C@H]1OC(=O)/C=C/[C@H](C)[C@@H](O[C@@H]2O[C@H](C)C[C@H]([NH+](C)C)[C@H]2O)[C@@H](C)C[C@@H](C)C(=O)/C=C/C=C/[C@@H]1CO[C@@H]1O[C@H](C)[C@@H](O)[C@@H](O)[C@H]1O; InChIKey ORPUAOXOPLNKNG-GEUQSOIWSA-O

Synonyms: [(2R,3R,4E,6E,9R,11S,12S,13S,14E)-2-ethyl-9,11,13-trimethyl-8,16-dioxo-12-{[3,4,6-trideoxy-3-(dimethylazaniumyl)-beta-D-xylo-hexopyranosyl]oxy}oxacyclohexadeca-4,6,14-trien-3-yl]methyl 6-deoxy-beta-D-allopyranoside; mycinamicin VI cation

KEGG C15682; MetaCyc CPD-13823; ChEBI 63311

Formed in:
- H2O [inside] + ATP [inside] + Mycinamicin VI [inside] => ADP [inside] + Phosphate [inside] + H+ [inside] + Mycinamicin VI [outside] (rxn18765, EC 3.6.3.44)
- dTDP-6-deoxy-D-allose + Mycinamicin VII <=> H+ + dTDP + Mycinamicin VI (rxn48415)
Consumed in:
- S-Adenosyl-L-methionine + Mycinamicin VI <=> S-Adenosyl-homocysteine + H+ + Mycinamicin III (rxn16663, EC 2.1.1.238)